Pathway figure: Research Progress on Cordycepin Synthesis and Methods for Enhancement of Cordycepin Production in Cordyceps militaris
Paper: Research Progress on Cordycepin Synthesis and Methods for Enhancement of Cordycepin Production in Cordyceps militaris. Li Wang, et al. Bioengineering (Basel). 2022 Feb;9(2):69. PMC8869658, F1
Text mining of the figure suggests these Homo sapiens genes: NIN, DIP, ADA, ADK, APRT, NT5E

Caption: The adenosine metabolism pathway and possible COR biosynthesis pathway [,,]. Abbreviations: IMP: inosine monophosphate; AMP: adenosine monophosphate; ADA, adenosine deaminase; ADE, adenine deaminase; ADK: adenosine kinase; ADEK, adenylate kinase; ADN, adenosine nucleosidase; ADK, adenosine kinase; DADK, deoxyadenylate kinase; NDK, nucleoside-diphosphate kinase; AMPD, AMP deaminase; dAMP: deoxyadenosine monophosphate; ADP: adenosine diphosphate; dADP: deoxyadenosine diphosphate; RNR: ribonucleotide reductases; APRT, adenine phosphoribosyltransferase; NT5E, 5′-nucleotidase; PNP, purine nucleoside phosphorylase; RNR, ribonucleotide triphosphate reductase.
